MNXR178389: RXN0-2061.c

Reaction: L-alanine + UDP-N-acetyl-alpha-D-muramoyl-L-alanyl-gamma-D-glutamyl-meso-2,6-diaminopimelate = UDP-N-acetyl-alpha-D-muramoyl-L-alanyl-gamma-D-glutamyl-meso-2,6-diaminoheptanedioyl-D-alanine + H2O
Mass and charge balanced.

The same reaction in each source database:
- ModelSEED rxn28612 (RXN0-2061.c): H2O + UDP-N-acetylmuramoyl-L-Ala-D-gamma-Glu-6-carboxy-L-Lys-D-Ala = L-Alanine + UDP-N-acetylmuramoyl-L-alanyl-D-gamma-glutamyl-meso-2-6-diaminopimelate
